Selenocysteinyl-tRNA(Sec) biosynthesis in Burkholderia pseudomallei (strain K96243)

Class: Aminoacyl-tRNA biosynthesis

Sub-pathway: L-seryl-tRNA(Sec) from L-serine and tRNA(Sec)
Step 1 of 1: Serine--tRNA ligase, gene serS (BPSL2600), UniProt Q63RS1, EC 6.1.1.11
  tRNA(Ser) + L-serine + ATP = L-seryl-tRNA(Ser) + AMP + diphosphate + H(+) [RHEA:12292]
  tRNA(Sec) + L-serine + ATP = L-seryl-tRNA(Sec) + AMP + diphosphate + H(+) [RHEA:42580]
  Location: Cytoplasm
  Function: Catalyzes the attachment of serine to tRNA(Ser). Is also able to aminoacylate tRNA(Sec) with serine, to form the misacylated tRNA L-seryl-tRNA(Sec), which will be further converted into selenocysteinyl-tRNA(Sec).
  Evidence for the pathway: by sequence model
